Gene cluster studied by experiment.
Organism: Bifidobacterium animalis subsp. animalis
Genome: CP028460, 61377-75411
Loci: CNCMI4602_0058-CNCMI4602_0069
Evidence: sequence homology analysis
PMID: 30306201

Genes in order:

CNCMI4602_0058, 1-1242 (-): transporter, TC 3.A.1.2.22
CNCMI4602_0059, 1239-2795 (-): transporter, TC 3.A.1.2.22
CNCMI4602_0060, 2825-4000 (-): transporter, TC 3.A.1.2.22
CNCMI4602_0061, 4217-4825 (+): transcription factor, MarR,DBD-SUPERFAMILY + 0040517
CNCMI4602_0062, 4771-5427 (+): NagC/XylR family repressor
CNCMI4602_0063, 5467-6318 (+): transporter, TC 3.A.1.2.24
CNCMI4602_0064, 6535-6876 (+): hypothetical protein
CNCMI4602_0065, 6871-7905 (-): transcription factor, LacI,DBD-SUPERFAMILY + 0036955
CNCMI4602_0066, 8023-9564 (-): CAZyme, GH51_1
CNCMI4602_0067, 9901-11514 (+): sugar kinase
CNCMI4602_0068, 11570-12262 (+): L-ribulose-5-phosphate 4-epimerase
CNCMI4602_0069, 12518-14035 (+): L-arabinose isomerase

This is arabinan degradation locus of Bifidobacterium animalis subsp. animalis (PUL0139).